Obesity-altered adiponiche and tumour development: some novel proposed mechanisms in mature adipocytes and precursor cells
Obesity, the Adipose Organ and Cancer in Humans: Association or Causation?. Elisabetta Trevellin, et al. Biomedicines. 2023 May;11(5). PMC10215824, F3

Obesity-altered adiponiche and tumour development: some novel proposed mechanisms in mature adipocytes and precursor cells. The adiponiche alterations present in patients with obesity could influence tumour biology and progression in different ways. We recently showed some pathways activated in mature adipocytes and in precursor cells that could be relevant in patients with obesity and cancer. In particular, in hypertrophic adipocytes (yellow cell on the left), CK2 potentiates insulin signalling and glucose uptake through the stimulation of PI3K/AKT pathway, GLUT4 translocation and PTEN inhibition. In addition, CK2 contributes also to IL-6, INF-γ and TNF-α signal transduction cascades, potentiating JAK/STAT and IKK/(NF)-кB signalling pathways, respectively. Moreover, CK2 is involved in regulating the production of adipokines in large adipocytes, leading to the downregulation of adiponectin and the upregulation of leptin. We showed that in the peritumoral AT of patients with EAC, leptin activates different signalling pathways in stromal stem cells (pink cell on the right). In particular, the activation of JAK2/STAT3, PI3K/AKT/mTOR and Ras/Raf/MEK/ERK leads to the increased expression of factors involved in stemness (CD34, NSTM and OCT-4), the epithelial-to-mesenchymal transition (α-SMA), neo-angiogenesis (VEGF) and neo-lymphangiogenesis (VEGF-C). CK2: casein kinase 2; PI3K: phosphatidylinositol-3-kinase; AKT: protein kinase B; GLUT4: glucose transporter type 4; PTEN: phosphatase and tensin homolog; IL-6: interleukin 6; INF-γ: interferon γ; TNF-α: tumour necrosis factor α; JAK: Janus kinase; STAT: signal transducer and activator of transcription; IKK: IκB kinase; (NF)-κB: nuclear factor κB; mTOR: mammalian target of rapamycin; Ras: rat sarcoma; Raf: rapidly accelerated fibrosarcoma; MEK: mitogen-activated protein kinase; ERK: extracellular signal-regulated kinase; CD34: cluster of differentiation 34; NSTM: nucleostemin; OCT-4: octamer-binding transcription factor 4; EMT: epithelial-to-mesenchymal transition; α-SMA: alpha-smooth muscle actin; VEGF: vascular endothelial growth factor; VEGF-C: vascular endothelial growth factor C.

Text mining of the figure suggests these Homo sapiens genes: TNF, MTOR, TF, VEGFC, CD34
